spine alignment enabled by cfap298 Drer
Organism: Danio rerio
Type: Gene Ontology causal activity model
Gene products: cfap298

Activities:
1. activity of cfap298 [mutant phenotype: PMID 33795825]
   is causally upstream of or within determination of left/right symmetry [mutant phenotype: PMID 33795825]